EC 3.1.1.20: tannase (BRENDA) (part 8 of 13)
Reaction: digallate + H2O = 2 gallate

Expression (continued):
- up-regulated (tannase production is inducible in the presence of tannic acid. Tannase production is supported to various extents by galactose, maltose, sucrose, dextran and xylitol in the presence of 1.5% tannic acid. 2.0% (w/v) galactose increases tannase production by 1.4fold. Increasing the concentration of ammonium chloride to 0.5% (w/v) significantly increases tannase); Lysinibacillus sphaericus [Raghuwanshi 2011]
- up-regulated (tannic acid is an inducer. Supplementation with starch or sucrose increases enzyme production, but decreases the enzyme productivity. Maximum tannase activity (4.63 units/g of dry substrate) is obtained at 30°C, using 107 spores/g and 1.0% (w/v) sucrose as an additional carbon source. Yield of tannase increases as the inoculum size increases, with the maximal activity and productivity (3.50 units/g of dry substrate and 0.146 units/g of dry substrate/h, respectively) occurring when the cashew apple bagasse is inoculated with 107 spore/g and incubated for 24 h); Aspergillus oryzae [Rodrigues 2008]
- up-regulated (the enzyme is induced by tannic acid); Fomes fomentarius, Trametes pubescens, Porodaedalea pini [Prendecka 2016]

Localisation:
- cell wall; Aspergillus oryzae [Aguilar 2001]
- extracellular; Lactiplantibacillus plantarum, Aspergillus oryzae, Aspergillus japonicus, Bacillus licheniformis, Aspergillus niger, Rhizopus arrhizus, Paecilomyces variotii, Lactobacillus sp., Hypocreales sp., Aspergillus flavus, Penicillium sp., Fusarium sp., Trichoderma sp., Aspergillus sp., Aspergillus awamori, Aspergillus heteromorphus, Aspergillus nidulans, Aspergillus fumigatus, Fomes fomentarius, Trametes pubescens, Porodaedalea pini [Ayed 2002, Aguilar 2001, Mondal 2000, Ramirez-Coronel 2003, Kar 2003, Mahendran 2006, Sabu 2006, Zhong 2004, Kasieczka-Burnecka 2007, Murugan 2007, Battestin 2007b, Li 2006, Beena 2011, Chhokar 2010b, Beena 2010, Goncalves 2011, Cavalcanti 2018, Prendecka 2016, Fuentes-Garibay 2015]
- extracellular (5fold lower production level in culture than the intracellular form); Aspergillus aculeatus [Banerjee 2001]
- extracellular (an inducible, largely extracellular enzyme); Klebsiella pneumoniae subsp. pneumoniae [Kumar 2016]
- intracellular; Aspergillus niger, Aspergillus flavus, Penicillium sp., Fusarium sp., Trichoderma sp., Aspergillus oryzae [Murugan 2007, Abdel-Naby 2016]
- intracellular (5fold higher production level in culture than the extracellular form); Aspergillus aculeatus [Banerjee 2001]
- intracellular (intracellular tannase is tightly bound with the mycelium); Aspergillus sp. [Li 2006]
- membrane (intracellular enzyme); Aspergillus aculeatus [Banerjee 2001]
- membrane (mucous membrane); Bos taurus [Aguilar 2001]

Source tissue:
- co-culture with Aspergillus foetidus, solid-state fermentation on tannin rich substrates; Rhizopus arrhizus [Mukherjee 2006]
- co-culture with Rhizopus oryzae, solid-state fermentation on tannin rich substrates; Aspergillus foetidus [Mukherjee 2006]
- culture conditions; Rhizopus arrhizus [Aguilar 2001]
- culture growth on olive pomace as solid support in solid state fermentation; Kluyveromyces marxianus [Mahmoud 2018]
- culture methods, overview; Aspergillus niger, Aspergillus flavus, Aspergillus oryzae, Aspergillus japonicus [Aguilar 2001]
- from solid-state culture, optimal on minimal medium containing 0.2% w/v glucose and 0.7% w/v tannic acid at 37 °C and pH 6.0 in the absence of O2; Lactiplantibacillus plantarum [Li 2006]
- from submerged or solid-state cultures with higher enzyme activity in the latter; Aspergillus niger, Aspergillus fischeri, Trichoderma viride, Fusarium solani, Aspergillus sp., Penicillium sp. [Li 2006]
- modified solid-state fermentation; Rhizopus arrhizus, Aspergillus foetidus [Mukherjee 2004]
- optimization of culture conditions for tannase production, presence of additional carbon sources like maltose, glucose, and sucrose at 0.1% w/v concentration in the tannic acid medium is found to be effective for growth of the organism and inductive for enzyme production, though tannase synthesis is inhibited in maltose and arabinose, (NH4)2HPO4 as nitrogen source results in high enzyme production rates, overview; Aureobasidium pullulans [Banerjee 2007b]
- optimization of fermentation conditions, statistics; Talaromyces variabilis [Saxena 2004]
- the enzyme is inducible, effect of rapeseed meal and tannic acid supplementation on tannase activities in mycelium, overview. Dynamic changes in tannase activity depending on the carbon source in the culture medium; Fomes fomentarius, Trametes pubescens [Prendecka 2016]
- the enzyme is inducible, effect of rapeseed meal and tannic acid supplementation on tannase activities in mycelium, overview. Dynamic changes in tannase activity depending on the carbon source in the culture medium. Rapeseed meal is the best inducer of tannase activity in the case of Phellinus pini; Porodaedalea pini [Prendecka 2016]
- cell culture (9.97 U/mg production are obtained in 48 h by submerged fermentation in non-optimized condition. Maximal tannase production of 25.6 U/ml is obtained at 29.8°C with 12.7% tannic acid); Penicillium rolfsii [Andrade 2018]
- cell suspension culture; Lactiplantibacillus plantarum [Rodriguez 2008]
- commercial preparation; Aspergillus ficuum [Lu 2007]
- culture fluid; Aspergillus flavus, Aspergillus fumigatus, Aspergillus versicolor, Penicillium charlesii, Penicillium restrictum, Aspergillus awamori [Batra 2005a, Batra 2005b, Mahapatra 2005]
- culture fluid (MRS broth); Lactiplantibacillus plantarum [Vaquero 2004]
- intestine (calf); Bos taurus [Aguilar 2001]
- leaf; Libidibia coriaria [Li 2006]
- mycelium; Cryphonectria parasitica, Aspergillus niger [Aguilar 2001, Bhardwaj 2003]
- mycelium (intracellular tannase is tightly bound with the mycelium); Aspergillus sp. [Li 2006]
- mycelium (mycelium-bound tannase); Aspergillus niger [Yu 2007]
- mycelium (submerged fermentation culture); Aspergillus niger, Aspergillus flavus, Penicillium sp., Fusarium sp., Trichoderma sp. [Murugan 2007]
- mycelium (submerged growth conditions); Aspergillus oryzae [Abdel-Naby 2016]
- pod; Libidibia coriaria [Li 2006]
- rumen; Bos taurus [Aguilar 2001]
- submerged culture; Aspergillus fumigatus [Cavalcanti 2018]
- submerged culture (optimzation of culture conditions for enzyme production, method evaluation and modelling, overview. Maximum production is obtained at pH 5.2, 34.97°C, 103.34 rpm agitation speed, and 91.34 h of incubation time, using enrichment medium containing 0.2% tannic acid as sole carbon source); Klebsiella pneumoniae subsp. pneumoniae [Kumar 2015]
- submerged culture (submerged fermentation using different tannin-rich agro-residues like Indian gooseberry leaves (Phyllanthus emblica), Black plum leaves (Syzygium cumini), Eucalyptus leaves (Eucalyptus glogus) and Babul leaves (Acacia nilotica). Among all agro-residues, Indian gooseberry leaves are the best substrate. Maximum tannase production is 1.26fold enhanced at 5.52 pH, 39.72°C temperature, 91.82 h of incubation time and 2.17% tannin content, optimization and evaluation, detailed overview); Klebsiella pneumoniae subsp. pneumoniae [Kumar 2016]

Post-translational modification:
- glycoprotein; Phaseolus vulgaris, Bos taurus, Rhizopus arrhizus, Aspergillus fischeri, Aspergillus flavus, Aspergillus oryzae, Trichoderma viride, Fusarium solani, Aspergillus japonicus, Cryphonectria parasitica, Aspergillus niger [Aguilar 2001, Zhong 2004, Yu 2008, Renovato 2011, Mizuno 2014]
- glycoprotein (14.2% carbohydrate content); Aspergillus awamori [Mahapatra 2005]
- glycoprotein (carbohydrate content of 50%); Aspergillus nidulans [Goncalves 2011]
- glycoprotein (contains 43% sugar); Aspergillus niger [Aguilar 2001]
- glycoprotein (recombinant enzyme expressed in Pichia pastoris, N-deglycosylation); Aspergillus oryzae [Koseki 2018]
- glycoprotein (the enzyme is a glycoprotein with 39.1% carbohydrate content); Aspergillus fumigatus [Cavalcanti 2018]
- glycoprotein (the enzyme is highly N-glycosylated, sequence analysis, deglycosylation by endo Hf. The amino acid sequence of strain GH1 tannase has eleven potential N-glycosylation sites: 19NGTL, 54NVTV, 130NGSI, 237NATI, 265NLTS, 280NYTS, 304NGSV, 383NVTY, 451NTTY, 508NATV, and 535NSSF); Aspergillus niger [Fuentes-Garibay 2015]
- glycoprotein (the recombinant extracellular enzyme is glycosylated, deglycosylation by PNGase F); Aspergillus niger [Liu 2018]
- proteolytic modification (the enzyme consists of two subunits that are generated by the cleavage of tannase gene product by the Kex2 protease, TanA has two Kex2 recognition sites at positions Arg311 and Arg316); Aspergillus oryzae [Koseki 2017]
- side-chain modification (glycoprotein, 25.4% carbohydrate content); Aspergillus flavus [Adachi 1968]
- side-chain modification (glycoprotein, 64% carbohydrates, contains 62% neutral sugars, mannose and galactose, and 2.2% hexosamines); Candida sp. (in: Saccharomycetales) [Aoki 1976a]
- side-chain modification (glycoprotein, containg 43% sugars); Aspergillus niger [Barthomeuf 1994]
- side-chain modification (glycoprotein, tannase I contains 5.4% and tannase II contains 5.4% neutral sugars, glucose-mannose-galactose, respectively); Aspergillus oryzae [Beverini 1990]

Variants:
- active cells of strain KBR6 are immobilized in calcium-alginate and used for the production of tannase, the enzyme production rate is 1.7fold higher than that obtained by free cells, the highest activity is achieved at the third repeated cycle, ten cycles are possible without significant loss of activity; Bacillus licheniformis [Mohapatra 2007]
- an enzyme variant lacking the flap-like domain shows reduced esterase (68%) and highly increased depsidase (244%) activity compared to the wild-type enzyme; Lactiplantibacillus plantarum [Wang 2018]
- an enzyme variant lacking the flap-like domain shows slightly reduced esterase and reduced depsidase activity compared to the wild-type enzyme; Streptomyces sviceus [Wang 2018]
- construction of a seven amino-acid deletion variant of region Lys310eArg316 (mutant DELTAKR). The mutant shows only one band by SDS-PAGE after treatment with endoglycosidase H. The DELTAKR variant exhibits higher activity compared to the wild-type enzyme; Aspergillus oryzae [Koseki 2017]
- optimization of enzyme production in strain DSB66, (NH4)2HPO4 as nitrogen source results in high enzyme production rates, overview; Aureobasidium pullulans [Banerjee 2007b]
- preparation of tannase immobilized onto carboxyl-functionalized superparamagnetic ferroferric oxide nanoparticles (CMNPs) by glutaraldehyde (best at 3.5% v/v), method evaluation and optimization, overview. The activity of the immobilized tannase reaches 85.35 U/g carrier after 24 h of immobilization. Successful binding between CMNPs and tannase is confirmed by Fourier transform infrared spectroscopy and thermogravimetric analysis. Vibrating sample magnetometry and X-ray diffraction show that the CMNPs and immobilized tannase exhibit distinct magnetic responses and superparamagnetic properties. The thermal, pH, and storage stabilities of the immobilized tannase are superior to those of free tannase. Immobilized tannase is more stable than free tannase at pH -8 with over 80% residual enzyme activity. After six cycles of catalytic hydrolysis of propyl gallate, the immobilized tannase maintains over 60% of its initial activity. The Michaelis constant (Km) of the immobilized enzyme indicates its higher affinity for substrate binding than the free enzyme; Aspergillus tubingensis [Wu 2016]
- tannase immobilization provides protection of the enzyme over a wide range of pH and temperature. Immobilized tannase shows 80% activity up to seven cycles, more than 50% activity is observed even after 15 cycles; Staphylococcus lugdunensis [Chaitanyakumar 2016]
- tannase production by large scale solid-state fermentation optimally on wheat bran with 5% tannic acid producing soluble enzyme and gallic acid during 72 h, enzyme activity on different substrate for solid-state fermentation, overview; Aspergillus aculeatus [Banerjee 2007a]
- the enzyme immobilized on Amberlite IR retains about 85% of the initial catalytic activity even after ninth cycle of its use, immobilization method optimization, overview; Talaromyces variabilis [Sharma 2007]
- C194A (site-directed mutagenesis, almost inactive mutant); Aspergillus oryzae [Koseki 2017]
- C204A (the mutant shows about 25% activity compared to the wild type enzyme); Lactiplantibacillus plantarum [Ren 2013]
- C502A (site-directed mutagenesis, almost inactive mutant); Aspergillus oryzae [Koseki 2017]
- D419Ab (the mutant shows less than 5% activity compared to the wild type enzyme); Lactiplantibacillus plantarum [Ren 2013]
- D421A (the mutant has 44fold lower activity than the wild type enzyme); Lactiplantibacillus plantarum [Matoba 2013]
- D421A (the mutant shows less than 3% activity compared to the wild type enzyme); Lactiplantibacillus plantarum [Ren 2013]
- D453A (site-directed mutagenesis); Streptomyces sviceus [Wang 2018]
- D455A (site-directed mutagenesis); Streptomyces sviceus [Wang 2018]
- E357A (the mutant has 230fold lower activity than the wild type enzyme); Lactiplantibacillus plantarum [Matoba 2013]
- E357A (the mutant shows less than 5% activity compared to the wild type enzyme); Lactiplantibacillus plantarum [Ren 2013]
- E385A (site-directed mutagenesis); Streptomyces sviceus [Wang 2018]
- G384P (site-directed mutagenesis, the mutant shows 138.1% esterase activity compared to wild-type, and a lower depsidase activity (61.1%)); Streptomyces sviceus [Wang 2018]
- H451A (the mutant shows less than 3% activity compared to the wild type enzyme); Lactiplantibacillus plantarum [Ren 2013]
- H485A (site-directed mutagenesis); Streptomyces sviceus [Wang 2018]
- K343A (the mutant has very little activity compared to the wild type enzyme); Lactiplantibacillus plantarum [Matoba 2013]
- K371A (site-directed mutagenesis); Streptomyces sviceus [Wang 2018]
- K434A (the mutant shows less than 3% activity compared to the wild type enzyme); Lactiplantibacillus plantarum [Ren 2013]
- P356G (site-directed mutagenesis, the mutant P356G only has 48.2% esterase activity compared to wild-type, while it shows a higher depsidase activity (131.7%) than the wild-type enzyme); Lactiplantibacillus plantarum [Wang 2018]
- R311A/R316A (site-directed mutagenesis, the mutant exhibits the two bands similar to wild-type by SDS-PAGE after treatment with endoglycosidase H. The mutation has no effect on tannase activity and stability); Aspergillus oryzae [Koseki 2017]
- S163A (inactive); Lactiplantibacillus plantarum [Ren 2013]
- S210A (site-directed mutagenesis); Streptomyces sviceus [Wang 2018]

Subunits:
- the enzyme LP-tan displays alpha/beta structure, featured by a large cap domain inserted into the classical serine hydrolase fold, which is familiar with the feruloyl esterase and lipases. Structure comparisons, overview; Lactiplantibacillus plantarum [Wang 2018]
- the enzyme contains two structural domains, one with an alpha/beta-hydrolase fold and one lid domain that covers the catalytic site, likely being residues Ser196, Asp448, and His494 the putative catalytic triad, which are connected by a disulfide bond between the neighboring cysteines, Cys195 and Cys495; Aspergillus niger [Fuentes-Garibay 2015]
- the native enzyme undergoes dissociation into inactive subunits of equal size by treatment with guanidine hydrochloride; Aspergillus flavus [Adachi 1968]
- x * 000, SDS-PAGE; Hyalopus sp. [Yao 2014b]
- x * 100000, SDS-PAGE, x * 31000 + x * 34000, SDS-PAGE after treatment with N-glycosidase F, x * 90000, mass spectrometry; Aspergillus oryzae [Zhong 2004]
- x * 101000, SDS-PAGE; Aspergillus awamori [Chhokar 2010a]
- x * 102000 + x * 83000; Aspergillus sp. [Li 2006]
- x * 102000, SDS-PAGE, x * 83000, SDS-PAGE; Aspergillus niger [Bhardwaj 2003]
- x * 102000, enzyme produced under solid-state fermentation, SDS-PAGE; Aspergillus niger [Renovato 2011]
- x * 105000, enzyme produced under submerged fermentation, SDS-PAGE; Aspergillus niger [Renovato 2011]
- x * 155000, SDS-PAGE; Hypocreales sp. [Yao 2014b]
- x * 158000, SDS-PAGE; Talaromyces variabilis [Yao 2014b]
- x * 163000, SDS-PAGE; Trametes elegans [Yao 2014b]
- x * 168000, SDS-PAGE; Aspergillus niger [Sabu 2005, Yao 2014b]
- x * 218000, SDS-PAGE; Aspergillus phoenicis [Yao 2014b]
- x * 30000-33000, deglycosylated native enzyme, SDS-PAGE; Aspergillus oryzae [Mizuno 2014]
- x * 30000-34000, deglycosylated recombinant enzyme, SDS-PAGE; Aspergillus oryzae [Mizuno 2014]
- x * 302000, SDS-PAGE; Aspergillus nidulans [Yao 2014b]
- x * 31000, SDS-PAGE; Enterobacter cloacae [Jana 2014]
- x * 320000, SDS-PAGE; Blastobotrys adeninivorans [Yao 2014b]
- x * 40000, isozyme TAH I, SDS-PAGE, x * 46000, isozyme TAH II, SDS-PAGE; Hypocreales sp. [Kasieczka-Burnecka 2007]
- x * 45000, SDS-PAGE; Paecilomyces variotii [Yao 2014b]
- x * 45000-75000, recombinant enzyme, smeared bands on SDS-PAGE; Aspergillus oryzae [Mizuno 2014]
- x * 45000-80000, native enzyme, smeared bands on SDS-PAGE; Aspergillus oryzae [Mizuno 2014]
- x * 46500, SDS-PAGE; Klebsiella pneumoniae [Jana 2014]
- x * 49000, C-terminally His-tagged enzyme, SDS-PAGE; Lactiplantibacillus plantarum [Wang 2018]
- x * 50000, SDS-PAGE; Lactiplantibacillus pentosus, Lactiplantibacillus plantarum, Lactiplantibacillus paraplantarum [Ueda 2014, Yao 2014b]
- x * 50700, SDS-PAGE; Lactiplantibacillus plantarum [Jana 2014]
- x * 51000, C-terminally His-tagged enzyme, SDS-PAGE; Streptomyces sviceus [Wang 2018]
- x * 52000; Bacillus subtilis [Jana 2014]
- x * 52980, calculated from amino acid sequence; Streptococcus gallolyticus [Jimenez 2014b]
- x * 55000, SDS-PAGE; Escherichia coli [Jana 2014]
- x * 59000, SDS-PAGE; Selenomonas ruminantium [Skene 1995, Jana 2014]
- x * 60000, SDS-PAGE; Rhodococcus sp. [Jana 2014]
- x * 61700, about, sequence calculation, x * 70000-100000, recombinant glycosylated enzyme, SDS-PAGE, x * 60000-70000, recombinant deglycosylated enzyme, SDS-PAGE; Aspergillus niger [Liu 2018]
- x * 65000, isoform Tan1, x * 55000, isoform Tan2, SDS-PAGE; Clostridium butyricum [Ristinmaa 2022]
- x * 66000, recombinant His6-tagged enzyme, SDS-PAGE; Staphylococcus lugdunensis [Chaitanyakumar 2016]
- x * 67000, SDS-PAGE; Lactiplantibacillus plantarum [Jimenez 2014a]
- x * 80000-85000, strain N888; Aspergillus niger [Aguilar 2001]
- x * 85000, SDS-PAGE; Aspergillus ochraceus [Yao 2014b]
- x * 87300, SDS-PAGE; Paecilomyces variotii [Battestin 2007b]
- x * 90000, SDS-PAGE; Enterobacter sp. [Sharma 2011, Jana 2014, Yao 2014b]
- x * 90000, SDS-PAGE, x * 180000, SDS-PAGE; Aspergillus niger [Ramirez-Coronel 2003]
- x * 90000-120000, glycosylated extracellular recombinant enzyme, SDS-PAGE, x * 65000, deglycosylated recombinant extracellular enzyme, SDS-PAGE; Aspergillus oryzae [Koseki 2018]
- dimer; Lactiplantibacillus plantarum [Ren 2013]
- dimer (2 * 120000, SDS-PAGE); Candida sp. (in: Saccharomycetales) [Aoki 1976a]
- dimer (2 * 158000, SDS-PAGE); Talaromyces variabilis [Sharma 2007]
- dimer (2 * 53000, SDS-PAGE); Aspergillus niger [Barthomeuf 1994]
- dimer (2 * 75000, SDS-PAGE, can exist as dimer or tetramer); Quercus robur [Niehaus 1997]
- heterodimer (1 * 33000 + 1 * 30000, purified tannase digested with N-glycosidase F and loaded with 2-mercaptoethanol, SDS-PAGE); Aspergillus oryzae [Yu 2008]
- heterodimer (1 * 97000 + 1 * 43000, SDS-PAGE); Penicillium chrysogenum [Gayen 2013]
- heterotetramer (2 * 45800 + 2 * 52000, SDS-PAGE); Aspergillus nidulans [Goncalves 2011]
- homodimer (2 * 155000, gel filtration); Talaromyces variabilis [Sharma 2008]
- homodimer (2 * 158000, SDS-PAGE); Talaromyces variabilis [Sharma 2008]
- homohexamer (6 * 37800, SDS-PAGE); Aspergillus awamori [Beena 2011, Beena 2010]
- homotetramer (4 * 80000, denatured endogenous and recombinant tannases, SDS-PAGE. 4 * 55000, deglycosylated endogenous and recombinant tannases, SDS-PAGE); Blastobotrys adeninivorans [Boeer 2009]
- homotrimer (3 * 50000, SDS-PAGE); Trametes elegans [Ordonez 2011]
- monomer (1 * 50000, SDS-PAGE); Lactiplantibacillus plantarum [Iwamoto 2008]
- monomer (1 * 55000, SDS-PAGE); uncultured bacterium [Yao 2011]
- monomer (1 * 60385, SDS-PAGE); Aspergillus fumigatus [Cavalcanti 2018]
- monomer (1 * 65000, SDS-PAGE); Kluyveromyces marxianus [Mahmoud 2018]
- monomer (x * 106000, SDS-PAGE); Aspergillus oryzae [Abdel-Naby 2016]
- monomer or dimer (1 or 2 * 50777, the tannase exists as both a dimer and a monomer in solution, calculated from amino acid sequence); Lactiplantibacillus plantarum [Wu 2013]
- oligomer (x * 30000 + x * 33000, four pairs of two subunits form a hetero-oligomer of a about 300000 Da native tannase, SDS-PAGE); Aspergillus oryzae [Hatamoto 1996]
- tetramer (4 * 75000, SDS-PAGE, can exist as dimer or tetramer); Quercus robur [Niehaus 1997]
- trimer (1 * 50000 + 1 * 75000 + 1 * 100000, SDS-PAGE); Aspergillus niger [Mata-Gomez 2009]
- trimer (3 * 45000, SDS-PAGE); Paecilomyces variotii [Mahendran 2006]
- x * 44900, SDS-PAGE; Perenniporia fraxinea [Kim 2019]

References:
[Aoki 1976a] Aoki, K.; Shinke, R.; Nishira, H. Chemical composition and molecular weight of yeast tannase (1976), Agric. Biol. Chem., 40, 297-302.
[Adachi 1968] Adachi, O.; Watanabe, M.; Yamada, H. Studies on fungal tannase. Part II. Physicochemical properties of tannase of Aspergillus flavus (1968), Agric. Biol. Chem., 32, 1079-1085.
[Niehaus 1997] Niehaus, J.U.; Gross, G.G. A gallotannin degrading esterase from leaves of pedunculate oak (1997), Phytochemistry, 45, 1555-1560.
[Beverini 1990] Beverini, M.; Metche, M. Identification, purification and physicochemical properties of tannase of Aspergillus orizae (1990), Sci. Aliments, 10, 807-816.
[Skene 1995] Skene, I.K.; Brooker, J.D. Characterization of tannin acylhydrolase activity in the ruminal bacterium Selenomonas ruminantium (1995), Anaerobe, 1, 321-327.
[Barthomeuf 1994] Barthomeuf, C.; Regerat, F.; Pourrat, H. Production, purification and characterization of a tannase from Aspergillus niger LCF 8 (1994), J. Ferment. Bioeng., 77, 320-323.
[Hatamoto 1996] Hatamoto, O.; Watarai, T.; Kikuchi, M.; Mizusawa, K.; Sekine, H. Cloning and sequencing of the gene encoding tannase and a structural study of the tannase subunit from Aspergillus oryzae (1996), Gene, 175, 215-221.
[Saxena 2004] Saxena, S.; Saxena, R.K. Statistical optimization of tannase production from Penicillium variable using fruits (chebulic myrobalan) of Terminalia chebula (2004), Biotechnol. Appl. Biochem., 39, 99-106.
[Ayed 2002] Ayed, L.; Hamdi, M. Culture conditions of tannase production of Lactobacillus plantarum (2002), Biotechnol. Lett., 24, 1763-1765.
[Aguilar 2001] Aguilar, C.N.; Gutierrez-Sanchez, G. Review: sources, properties, applications and potential uses of tannin acyl hydrolase (2001), Food Sci. Technol. Int., 7, 373-382.
[Mondal 2000] Mondal, K.C.; Pati, B.R. Studies on the extracellular tannase from newly isolated Bacillus licheniformis KBR 6 (2000), J. Basic Microbiol., 40, 223-232.
[Banerjee 2001] Banerjee, D.; Mondal, K.C.; Pati, B.R. Production and characterization of extracellular and intracellular tannase from newly isolated Aspergillus aculeatus DBF 9 (2001), J. Basic Microbiol., 41, 313-318.
[Bhardwaj 2003] Bhardwaj, R.; Singh, B.; Bhat, T.K. Purification and characterization of tannin acyl hydrolase from Aspergillus niger MTCC 2425 (2003), J. Basic Microbiol., 43, 449-461.
[Mukherjee 2004] Mukherjee, G.; Banerjee, R. Biosynthesis of tannase and gallic acid from tannin rich substrates by Rhizopus oryzae and Aspergillus foetidus (2004), J. Basic Microbiol., 44, 42-48.
[Ramirez-Coronel 2003] Ramirez-Coronel, M.A.; Viniegra-Gonzalez, G.; Darvill, A.; Augur, C. A novel tannase from Aspergillus niger with beta-glucosidase activity (2003), Microbiology, 149, 2941-2946.
[Kar 2003] Kar, B.; Banerjee, R.; Bhattacharyya, B.C. Effect of additives on the behavioural properties of tannin acyl hydrolase (2003), Proc. Biochem., 38, 1285-1293.
[Mahendran 2006] Mahendran, B.; Raman, N.; Kim, D.J. Purification and characterization of tannase from Paecilomyces variotii: hydrolysis of tannic acid using immobilized tannase (2006), Appl. Microbiol. Biotechnol., 70, 444-450.
[Sabu 2005] Sabu, A.; Kiran, G.S.; Pandey, A. Purification and characterization of tannin acyl hydrolase from Aspergillus niger ATCC 16620 (2005), Food Technol. Biotechnol., 43, 133-138.
[Vaquero 2004] Vaquero, I.; Marcobal, A.; Munoz, R. Tannase activity by lactic acid bacteria isolated from grape must and wine (2004), Int. J. Food Microbiol., 96, 199-204.
[Batra 2005a] Batra, A.; Saxena, R.K. Potential tannase producers from the genera Aspergillus and Penicillium (2005), Proc. Biochem., 40, 1553-1557.
[Batra 2005b] Batra, A.; Saxena, R.K. Potential tannase producers from the genera Aspergillus and Penicillium (2005), Process Biochem., 40, 1553-1557.
[Mahapatra 2005] Mahapatra, K.; Nanda, R.K.; Bag, S.S.; Banerjee, R.; Pandey, A.; Szakacs, G. Purification, characterization and some studies on secondary structure of tannase from Aspergillus awamori Nakazawa (2005), Process Biochem., 40, 3251-3254.
[Sabu 2006] Sabu, A.; Augur, C.; Swati, C.; Pandey, A. Tannase production by Lactobacillus sp. ASR-S1 under solid-state fermentation (2006), Process Biochem., 41, 575-580.
[Zhong 2004] Zhong, X.; Peng, L.; Zheng, S.; Sun, Z.; Ren, Y.; Dong, M.; Xu, A. Secretion, purification, and characterization of a recombinant Aspergillus oryzae tannase in Pichia pastoris (2004), Protein Expr. Purif., 36, 165-169.
[Banerjee 2007a] Banerjee, D.; Mondal, K.C.; Pati, B.R. Tannase production by Aspergillus aculeatus DBF9 through solid-state fermentation (2007), Acta Microbiol. Immunol. Hung., 54, 159-166.
[Kasieczka-Burnecka 2007] Kasieczka-Burnecka, M.; Kuc, K.; Kalinowska, H.; Knap, M.; Turkiewicz, M. Purification and characterization of two cold-adapted extracellular tannin acyl hydrolases from an Antarctic strain Verticillium sp. P9 (2007), Appl. Microbiol. Biotechnol., 77, 77-89.
[Murugan 2007] Murugan, K.; Saravanababu, S.; Arunachalam, M. Screening of tannin acyl hydrolase (E.C.3.1.1.20) producing tannery effluent fungal isolates using simple agar plate and SmF process (2007), Biores. Technol., 98, 946-949.
[Sharma 2007] Sharma, S.; Agarwal, L.; Saxena, R.K. Purification, immobilization and characterization of tannase from Penicillium variable (2007), Biores. Technol., 99, 2544-2551.
[Battestin 2007b] Battestin, V.; Macedo, G.A. Purification and biochemical characterization of tannase from a newly isolated strain of Paecilomyces variotii (2007), Food Biotechnol., 21, 207-216.
[Rodriguez 2008] Rodriguez, H.; de Las Rivas, B.; Gomez-Cordoves, C.; Munoz, R. Characterization of tannase activity in cell-free extracts of Lactobacillus plantarum CECT 748(T) (2008), Int. J. Food Microbiol., 121, 92-98.
[Mohapatra 2007] Mohapatra, P.K.; Mondal, K.C.; Pati, B.R. Production of tannase by the immobilized cells of Bacillus licheniformis KBR6 in Ca-alginate beads (2007), J. Appl. Microbiol., 102, 1462-1467.
[Li 2006] Li, M.; Kai, Y.; Qiang, H.; Dongying, J. Biodegradation of gallotannins and ellagitannins (2006), J. Basic Microbiol., 46, 68-84.
[Banerjee 2007b] Banerjee, D.; Pati, B.R. Optimization of tannase production by Aureobasidium pullulans DBS66 (2007), J. Microbiol. Biotechnol., 17, 1049-1053.
[Lu 2007] Lu, M.; Chen, C. Enzymatic tannase treatment of green tea increases in vitro inhibitory activity against N-nitrosation of dimethylamine (2007), Process Biochem., 42, 1285-1290.
[Mukherjee 2006] Mukherjee, G.; Banerjee, R. Effects of temperature, pH and additives on the activity of tannase produced by a co-culture of Rhizopus oryzae and Aspergillus foetidus (2006), World J. Microbiol. Biotechnol., 22, 207-212.
[Yu 2007] Yu, X.; Li, Y.; Zhou, S.; Zheng, Y. Synthesis of propyl gallate by mycelium-bound tannase from Aspergillus niger in organic solvent (2007), World J. Microbiol. Biotechnol., 23, 1091-1098.
[Sharma 2008] Sharma, S.; Agarwal, L.; Saxena, R.K. Purification, immobilization and characterization of tannase from Penicillium variable (2008), Bioresour. Technol., 99, 2544-2551.
[Yu 2008] Yu, X.; Li, Y. Expression of Aspergillus oryzae tannase in Pichia pastoris and its application in the synthesis of propyl gallate in organic solvent (2008), Food Technol. Biotechnol., 46, 80-85.
[Iwamoto 2008] Iwamoto, K.; Tsuruta, H.; Nishitaini, Y.; Osawa, R. Identification and cloning of a gene encoding tannase (tannin acylhydrolase) from Lactobacillus plantarum ATCC 14917(T) (2008), Syst. Appl. Microbiol., 31, 269-277.
[Chhokar 2010a] Chhokar, V.; Sangwan, M.; Beniwal, V.; Nehra, K.; Nehra, K.S. Effect of additives on the activity of tannase from Aspergillus awamori MTCC9299 (2010), Appl. Biochem. Biotechnol., 160, 2256-2264.
[Rodrigues 2008] Rodrigues, T.; Pinto, G.; Goncalves, L. Effects of inoculum concentration, temperature, and carbon sources on tannase production during solid state fermentation of cashew apple bagasse (2008), Biotechnol. Bioprocess Eng., 13, 571-576.
[Mata-Gomez 2009] Mata-Gomez, M.; Rodriguez, L.V.; Ramos, E.L.; Renovato, J.; Cruz-Hernandez, M.A.; Rodriguez, R.; Contreras, J.; Aguilar, C.N. A novel tannase from the xerophilic fungus Aspergillus niger GH1 (2009), J. Microbiol. Biotechnol., 19, 987-996.
[Boeer 2009] Boeer, E.; Bode, R.; Mock, H.P.; Piontek, M.; Kunze, G. Atan1p-an extracellular tannase from the dimorphic yeast Arxula adeninivorans: molecular cloning of the ATAN1 gene and characterization of the recombinant enzyme (2009), Yeast, 26, 323-337.
[Beena 2011] Beena, P.S.; Basheer, S.M.; Bhat, S.G.; Bahkali, A.H.; Chandrasekaran, M. Propyl gallate synthesis using acidophilic tannase and simultaneous production of tannase and gallic acid by marine Aspergillus awamori BTMFW032 (2011), Appl. Biochem. Biotechnol., 164, 612-628.
[Renovato 2011] Renovato, J.; Gutierrez-Sanchez, G.; Rodriguez-Duran, L.V.; Bergman, C.; Rodriguez, R.; Aguilar, C.N. Differential properties of Aspergillus niger tannase produced under solid-state and submerged fermentations (2011), Appl. Biochem. Biotechnol., 165, 382-395.
[Chhokar 2010b] Chhokar, V.; Seem, S.; Beniwal, V.; Salar, R.; Nehra, K.; Kumar, A.; Rana, J. Purification and characterization of extracellular tannin acyl hydrolase from Aspergillus heteromorphus MTCC 8818 (2010), Biotechnol. Bioprocess Eng., 15, 793-799.
[Yao 2011] Yao, J.; Fan, X.J.; Lu, Y.; Liu, Y.H. Isolation and characterization of a novel tannase from a metagenomic library (2011), J. Agric. Food Chem., 59, 3812-3818.
[Raghuwanshi 2011] Raghuwanshi, S.; Dutt, K.; Gupta, P.; Misra, S.; Saxena, R.K. Bacillus sphaericus: the highest bacterial tannase producer with potential for gallic acid synthesis (2011), J. Biosci. Bioeng., 111, 635-640.
[Beena 2010] Beena, P.S.; Soorej, M.B.; Elyas, K.K.; Sarita, G.B.; Chandrasekaran, M. Acidophilic tannase from marine Aspergillus awamori BTMFW032 (2010), J. Microbiol. Biotechnol., 20, 1403-1414.
[Goncalves 2011] Goncalves, H.; Riul, A.; Terenzi, H.; Jorge, J.; Guimaraes, L. Extracellular tannase from Emericella nidulans showing hypertolerance to temperature and organic solvents (2011), J. Mol. Catal. B, 71, 29-35.
[Sharma 2011] Sharma, K.; John, P. Purification and characterization of tannase and tannase gene from Enterobacter sp. (2011), Process Biochem., 46, 240-244.
[Ordonez 2011] Ordonez, R.; Colombo, I.; Alberto, M.; Isla, M. Production of tannase from wood-degrading fungus using as substrate plant residues: purification and characterization (2011), World J. Microbiol. Biotechnol., 27, 2325-2333.
[Wu 2013] Wu, M.; Peng, X.; Wen, H.; Wang, Q.; Chen, Q.; McKinstry, W.J.; Ren, B. Expression, purification, crystallization and preliminary X-ray analysis of tannase from Lactobacillus plantarum (2013), Acta Crystallogr. Sect. F, 69, 456-459.
[Jimenez 2014a] Jimenez, N.; Esteban-Torres, M.; Mancheno, J.M.; de Las Rivas, B.; Munoz, R. Tannin degradation by a novel tannase enzyme present in some Lactobacillus plantarum strains (2014), Appl. Environ. Microbiol., 80, 2991-2997.
[Jimenez 2014b] Jimenez, N.; Barcenilla, J.M.; de Felipe, F.L.; de Las Rivas, B.; Munoz, R. Characterization of a bacterial tannase from Streptococcus gallolyticus UCN34 suitable for tannin biodegradation (2014), Appl. Microbiol. Biotechnol., 98, 6329-6337.
[Gayen 2013] Gayen, S.; Ghosh, U. Purification and characterization of tannin acyl hydrolase produced by mixed solid state fermentation of wheat bran and marigold flower by Penicillium notatum NCIM 923 (2013), BioMed Res. Int., 2013, 596380.
[Jana 2014] Jana, A.; Halder, S.K.; Banerjee, A.; Paul, T.; Pati, B.R.; Mondal, K.C.; Das Mohapatra, P.K. Biosynthesis, structural architecture and biotechnological potential of bacterial tannase: a molecular advancement (2014), Biores. Technol., 157, 327-340.
[Ueda 2014] Ueda, S.; Nomoto, R.; Yoshida, K.; Osawa, R. Comparison of three tannases cloned from closely related Lactobacillus species: L. plantarum, L. paraplantarum, and L. pentosus (2014), BMC Microbiol., 14, 87.
[Mizuno 2014] Mizuno, T.; Shiono, Y.; Koseki, T. Biochemical characterization of Aspergillus oryzae native tannase and the recombinant enzyme expressed in Pichia pastoris (2014), J. Biosci. Bioeng., 118, 392-395.
[Ren 2013] Ren, B.; Wu, M.; Wang, Q.; Peng, X.; Wen, H.; McKinstry, W.J.; Chen, Q. Crystal structure of tannase from Lactobacillus plantarum (2013), J. Mol. Biol., 425, 2737-2751.
[Yao 2014b] Yao, J.; Guo, G.; Ren, G.; Liu, Y. Production, characterization and applications of tannase (2014), J. Mol. Catal. B, 101, 137-147.
[Matoba 2013] Matoba, Y.; Tanaka, N.; Noda, M.; Higashikawa, F.; Kumagai, T.; Sugiyama, M. Crystallographic and mutational analyses of tannase from Lactobacillus plantarum (2013), Proteins, 81, 2052-2058.
[Cavalcanti 2018] Cavalcanti, R.M.F.; Jorge, J.A.; Guimaraes, L.H.S. Characterization of Aspergillus fumigatus CAS-21 tannase with potential for propyl gallate synthesis and treatment of tannery effluent from leather industry (2018), 3 Biotech, 8, 270 .
[Kumar 2016] Kumar, M.; Singh, A.; Beniwal, V.; Salar, R.K. Improved production of tannase by Klebsiella pneumoniae using Indian gooseberry leaves under submerged fermentation using Taguchi approach (2016), AMB Express, 6, 46 .
[Chaitanyakumar 2016] Chaitanyakumar, A.; Anbalagan, M. Expression, purification and immobilization of tannase from Staphylococcus lugdunensis MTCC 3614 (2016), AMB Express, 6, 89 .
[Wang 2018] Wang, D.; Liu, Y.; Lv, D.; Hu, X.; Zhong, Q.; Zhao, Y.; Wu, M. Substrates specificity of tannase from Streptomyces sviceus and Lactobacillus plantarum (2018), AMB Express, 8, 147 .
[Koseki 2017] Koseki, T.; Otsuka, M.; Mizuno, T.; Shiono, Y. Mutational analysis of Kex2 recognition sites and a disulfide bond in tannase from Aspergillus oryzae (2017), Biochem. Biophys. Res. Commun., 482, 1165-1169 .
[Wu 2016] Wu, C.; Xu, C.; Ni, H.; Yang, Q.; Cai, H.; Xiao, A. Preparation and characterization of tannase immobilized onto carboxyl-functionalized superparamagnetic ferroferric oxide nanoparticles (2016), Biores. Technol., 205, 67-74 .
[Prendecka 2016] Prendecka, M.; Jaszek, M.; Graz, M.; Gluszak, N.; Malysz, K.; Nowak, A.; Zuchowski, J.; Malecka-Massalska, T. Stimulation of the activity of a novel tannase produced in white-rot fungi Phellinus pini, Fomes fomentarius, and Tyromyces pubescens by medium supplementation (2016), Biotechnol. Appl. Biochem., 63, 652-658 .
[Kumar 2015] Kumar, M.; Rana, S.; Beniwal, V.; Salar, R.K. Optimization of tannase production by a novel Klebsiella pneumoniae KP715242 using central composite design (2015), Biotechnol. Rep., 7, 128-134 .
[Mahmoud 2018] Mahmoud, A.E.; Fathy, S.A.; Rashad, M.M.; Ezz, M.K.; Mohammed, A.T. Purification and characterization of a novel tannase produced by Kluyveromyces marxianus using olive pomace as solid support, and its promising role in gallic acid production (2018), Int. J. Biol. Macromol., 107, 2342-2350 .
[Abdel-Naby 2016] Abdel-Naby, M.A.; El-Tanash, A.B.; Sherief, A.D. Structural characterization, catalytic, kinetic and thermodynamic properties of Aspergillus oryzae tannase (2016), Int. J. Biol. Macromol., 92, 803-811 .
[Koseki 2018] Koseki, T.; Ichikawa, K.; Sasaki, K.; Shiono, Y. Characterization of a novel Aspergillus oryzae tannase expressed in Pichia pastoris (2018), J. Biosci. Bioeng., 126, 553-558 .
[Fuentes-Garibay 2015] Fuentes-Garibay, J.A.; Aguilar, C.N.; Rodriguez-Herrera, R.; Guerrero-Olazaran, M.; Viader-Salvado, J.M. Tannase sequence from a xerophilic Aspergillus niger strain and production of the enzyme in Pichia pastoris (2015), Mol. Biotechnol., 57, 439-447 .
[Andrade 2018] Andrade, P.M.L.; Baptista, L.; Britto, J.S.; Uetenabaro, A.P.T.; Costa, A.M.D. Co-production of tannase and gallic acid by a novel Penicillium rolfsii (CCMB 714) (2018), Prep. Biochem. Biotechnol., 48, 700-706 .
[Liu 2018] Liu, F.; Wang, B.; Ye, Y.; Pan, L. High level expression and characterization of tannase tan7 using Aspergillus niger SH-2 with low-background endogenous secretory proteins as the host (2018), Protein Expr. Purif., 144, 71-75 .
[Kim 2019] Kim, M.; Kim, D.; Gebru, Y.; Kim, G.; Kim, D.; Kim, J.; Han, H.; Kim, M. Partial purification and characterization of a thermostable mushroom tannase induced during solid state fermentation of Toxicodendron vernicifluum stem bark by Fomitella fraxinea (2019), Biocatal. Agricult. Biotechnol., 20, 101177.
[Ristinmaa 2022] Ristinmaa, A.S.; Coleman, T.; Cesar, L.; Langborg Weinmann, A.; Mazurkewich, S.; Braenden, G.; Hasani, M.; Larsbrink, J. Structural diversity and substrate preferences of three tannase enzymes encoded by the anaerobic bacterium Clostridium butyricum (2022), J. Biol. Chem., 298, 101758.